Reaction: tRNA(Cys) + L-cysteine = L-Cysteinyl-tRNA(Cys) + H2O
Not balanced or not checked.

The same reaction in each source database:
- Rhea: L-cysteinyl-tRNA(Cys) + H2O = tRNA(Cys) + L-cysteine + H(+)

Names: L-cysteinyl-tRNA(Cys) hydrolase
EC numbers: 3.6.1.n3 (L-cysteinyl-tRNA(Cys) hydrolase)
Source identifiers: Rhea 25334
MetaNetX MNXR166399
